Dichlorvos
Cyprinus carpio, Comparative Toxicogenomics Database, MeSH D004006

Dichlorvos results in decreased activity of protein:
- ACHE (PMID 11246494)
